ModelSEED model template for fungi. Each reaction is followed by the functional roles that bring it into a model.

H2O + NAD + heptadecanal <=> NADH + 2 H+ + heptadecanoate (C17:0) (rxn09963; gapfilling)
H2O + NAD + Octadecanal <=> NADH + 2 H+ + ocdca (rxn09964; gapfilling)
H2O + NAD + Propanal <=> NADH + 2 H+ + Propionate (rxn09967; gapfilling)
H2O + NAD + pentanal <=> NADH + 2 H+ + Valerate (rxn09972; gapfilling)
H2O + NAD + hexanal <=> NADH + 2 H+ + Hexanoate (rxn09973; gapfilling)
H2O + NAD + Heptanal <=> NADH + 2 H+ + HPA (rxn09974; gapfilling)
H2O + NAD + octanal <=> NADH + 2 H+ + octanoate (rxn09975; gapfilling)
H2O + NAD + nonanal <=> NADH + 2 H+ + Nonanoate (rxn09977; gapfilling)
3 O2 + Heme <=> 2 H+ + Heme D (rxn10002; gapfilling)
2 H2O + Pyruvate + Oxaloacetate + H+ <=> 3 O2 + Pimelate (rxn10008; gapfilling)
H2O + ATP + CO2 + AIR <=> ADP + Phosphate + 2 H+ + 5'-Phosphoribosyl-4-carboxy-5-aminoimidazole (rxn10053; gapfilling)
H2O + CMP + H+ <=> NH3 + UMP (rxn10054; gapfilling)
NAD + Dihydrodipicolinate <=> NADH + H+ + Dipicolinate (rxn10061; gapfilling)
Undecaprenyl-diphospho-N-acetylmuramoyl--N-acetylglucosamine-L-ala-D-glu-meso-2-6-diaminopimeloyl-D-ala-D-ala <=> H+ + Bactoprenyl diphosphate + PeptidoglycansubunitofEscherichiacoli (rxn10076; gapfilling)
acyl-glycerophosphoethanolamine + Phospatidylglycerol (Ecoli) <=> Glycerophosphoethanolamine + acyl phosphatidylglycerol (rxn10085; gapfilling)
acyl-glycerophosphocholine + Phospatidylglycerol (Ecoli) <=> Glycerophosphocholine + acyl phosphatidylglycerol (rxn10086; gapfilling)
acyl-glycerophosphoglycerol + Phospatidylglycerol (Ecoli) <=> Glycerophosphoglycerol + acyl phosphatidylglycerol (rxn10087; gapfilling)
H2O + ATP + Cbl <=> Phosphate + PPi + Calomide (rxn10091; gapfilling)
S-Adenosyl-L-methionine + 2-Demethylmenaquinone 8 => S-Adenosyl-homocysteine + H+ + Menaquinone 8 (rxn10094; conditional)
  requires: Ubiquinone/menaquinone biosynthesis methyltransferase UbiE (EC 2.1.1.-)
H+ + phosphatidylserine (Ecoli) <=> CO2 + Phosphatidylethanolamine (Ecoli) (rxn10110; gapfilling)
0.004866 Palmitoyllipoteichoic acid (n=24), linked, unsubstituted + 0.001122 Myristoyllipoteichoic acid (n=24), linked, unsubstituted + 0.001761 Stearoyllipoteichoic acid (n=24), linked, unsubstituted + 0.003687 Isoheptadecanoyllipoteichoic acid (n=24), linked, unsubstituted + 0.008667 Anteisoheptadecanoyllipoteichoic acid (n=24), linked, unsubstituted + 0.0005365 Isotetradecanoyllipoteichoic acid (n=24), linked, unsubstituted + 0.009356 Isopentadecanoyllipoteichoic acid (n=24), linked, unsubstituted + 0.01585 Anteisopentadecanoyllipoteichoic acid (n=24), linked, unsubstituted + 0.002264 Isohexadecanoyllipoteichoic acid (n=24), linked, unsubstituted + 0.002269 Palmitoyllipoteichoic acid (n=24), linked, glucose substituted + 0.0005201 Myristoyllipoteichoic acid (n=24), linked, glucose substituted + 0.0008257 Stearoyllipoteichoic acid (n=24), linked, glucose substituted + 0.001724 Isoheptadecanoyllipoteichoic acid (n=24), linked, glucose substituted + 0.004053 Anteisoheptadecanoyllipoteichoic acid (n=24), linked, glucose substituted + 0.0002488 Isotetradecanoyllipoteichoic acid (n=24), linked, glucose substituted + 0.00435 Isopentadecanoyllipoteichoic acid (n=24), linked, glucose substituted + 0.00737 Anteisopentadecanoyllipoteichoic acid (n=24), linked, glucose substituted + 0.001056 Isohexadecanoyllipoteichoic acid (n=24), linked, glucose substituted + 0.002032 Palmitoyllipoteichoic acid (n=24), linked, N-acetyl-D-glucosamine + 0.0004655 Myristoyllipoteichoic acid (n=24), linked, N-acetyl-D-glucosamine + 0.0007401 Stearoyllipoteichoic acid (n=24), linked, N-acetyl-D-glucosamine + 0.001545 Isoheptadecanoyllipoteichoic acid (n=24), linked, N-acetyl-D-glucosamine + 0.003631 Anteisoheptadecanoyllipoteichoic acid (n=24), linked, N-acetyl-D-glucosamine + 0.0002227 Isotetradecanoyllipoteichoic acid (n=24), linked, N-acetyl-D-glucosamine + 0.003895 Isopentadecanoyllipoteichoic acid (n=24), linked, N-acetyl-D-glucosamine + 0.006599 Anteisopentadecanoyllipoteichoic acid (n=24), linked, N-acetyl-D-glucosamine + 0.0009457 Isohexadecanoyllipoteichoic acid (n=24), linked, N-acetyl-D-glucosamine + 0.006441 Palmitoyllipoteichoic acid (n=24), linked, D-alanine substituted + 0.00148 Myristoyllipoteichoic acid (n=24), linked, D-alanine substituted + 0.002339 Stearoyllipoteichoic acid (n=24), linked, D-alanine substituted + 0.004889 Isoheptadecanoyllipoteichoic acid (n=24), linked, D-alanine substituted + 0.01149 Anteisoheptadecanoyllipoteichoic acid (n=24), linked, D-alanine substituted + 0.0007078 Isotetradecanoyllipoteichoic acid (n=24), linked, D-alanine substituted + 0.01236 Isopentadecanoyllipoteichoic acid (n=24), linked, D-alanine substituted + 0.02094 Anteisopentadecanoyllipoteichoic acid (n=24), linked, D-alanine substituted + 0.002997 Isohexadecanoyllipoteichoic acid (n=24), linked, D-alanine substituted <=> Lipoteichoic acid content (rxn10200; gapfilling)
H2O + 1,2-diisoheptadecanoyl-sn-glycerol 3-phosphate <=> Phosphate + H+ + 1,2-Diisoheptadecanoyl-sn-glycerol (rxn10238; gapfilling)
H2O + 1,2-dianteisoheptadecanoyl-sn-glycerol 3-phosphate <=> Phosphate + H+ + 1,2-Dianteisoheptadecanoyl-sn-glycerol (rxn10239; gapfilling)
H2O + 1,2-diisotetradecanoyl-sn-glycerol 3-phosphate <=> Phosphate + H+ + 1,2-Diisotetradecanoyl-sn-glycerol (rxn10240; gapfilling)
H2O + 1,2-diisopentadecanoyl-sn-glycerol 3-phosphate <=> Phosphate + H+ + 1,2-Diisopentadecanoyl-sn-glycerol (rxn10241; gapfilling)
H2O + 1,2-dianteisopentadecanoyl-sn-glycerol 3-phosphate <=> Phosphate + H+ + 1,2-Dianteisopentadecanoyl-sn-glycerol (rxn10242; gapfilling)
H2O + 1,2-diisohexadecanoyl-sn-glycerol 3-phosphate <=> Phosphate + H+ + 1,2-Diisohexadecanoyl-sn-glycerol (rxn10243; gapfilling)
UDP-glucose + Diglucosyl-1,2 dipalmitoylglycerol <=> UDP + H+ + Triglucosyl-1,2 dipalmitoylglycerol (rxn10244; gapfilling)
UDP-glucose + Diglucosyl-1,2 dimyristoylglycerol <=> UDP + H+ + Triglucosyl-1,2 dimyristoylglycerol (rxn10245; gapfilling)
UDP-glucose + Diglucosyl-1,2 distearoylglycerol <=> UDP + H+ + Triglucosyl-1,2 distearoylglycerol (rxn10246; gapfilling)
UDP-glucose + Diglucosyl-1,2 diisoheptadecanoylglycerol <=> UDP + H+ + Triglucosyl-1,2 diisoheptadecanoylglycerol (rxn10247; gapfilling)
UDP-glucose + Diglucosyl-1,2 dianteisoheptadecanoylglycerol <=> UDP + H+ + Triglucosyl-1,2 dianteisoheptadecanoylglycerol (rxn10248; gapfilling)
UDP-glucose + Diglucosyl-1,2 diisotetradecanoylglycerol <=> UDP + H+ + Triglucosyl-1,2 diisotetradecanoylglycerol (rxn10249; gapfilling)
UDP-glucose + Diglucosyl-1,2 diisopentadecanoylglycerol <=> UDP + H+ + Triglucosyl-1,2 diisopentadecanoylglycerol (rxn10250; gapfilling)
UDP-glucose + Diglucosyl-1,2 dianteisopentadecanoylglycerol <=> UDP + H+ + Triglucosyl-1,2 dianteisopentadecanoylglycerol (rxn10251; gapfilling)
UDP-glucose + Diglucosyl-1,2 diisohexadecanoylglycerol <=> UDP + H+ + Triglucosyl-1,2 diisohexadecanoylglycerol (rxn10252; gapfilling)
Amylose <=> Maltopentaose (rxn10348; gapfilling)
ATP + CoA + H+ + fa1 <=> PPi + AMP + Iso-C14:0 CoA (rxn10404; gapfilling)
ATP + CoA + H+ + fa4 <=> PPi + AMP + Anteiso-C15:0 CoA (rxn10405; gapfilling)
ATP + CoA + H+ + fa3 <=> PPi + AMP + Iso-C15:0 CoA (rxn10406; gapfilling)
ATP + CoA + H+ + fa6 <=> PPi + AMP + Iso-C16:0 CoA (rxn10407; gapfilling)
ATP + CoA + H+ + fa12 <=> PPi + AMP + Anteiso-C17:0 CoA (rxn10408; gapfilling)
ATP + CoA + H+ + fa11 <=> PPi + AMP + Iso-C17:0 CoA (rxn10409; gapfilling)
4-ketofructose 1,6-bisphosphate <=> Phosphate + 4,5-diketo-6-deoxyfructose 1-phosphate (rxn10422; gapfilling)
H2O + N-Acetyl-D-glucosaminyl archaetidylinositol <=> Acetate + glucosaminyl archaetidyl-myo-inositol (rxn10431; gapfilling)
NAD + (S)-2-Hydroxyglutarate <=> NADH + 2-Oxoglutarate + H+ (rxn10432; conditional)
  requires: phosphoglycerate dehydrogenase (EC 1.1.1.95)
ATP + 1-Aminopropan-2-ol <=> ADP + H+ + (R)-1-Aminopropan-2-yl phosphate (rxn10439; gapfilling)
8 NADPH + 8 H+ + 2,3-di-O-geranyl-sn-glycero-1-phospho-myo-inositol <=> 8 NADP + 2,3-O-phytanyl-sn-glycero-1-phospho-myo-inositol (rxn10442; gapfilling)
8 NADPH + 8 H+ + 2,3-di-O-geranylgeranyl-sn-glyceroserine <=> 8 NADP + 2,3-O-phytanyl-sn-glycero-1-phosphoserine (rxn10444; gapfilling)
CTP + H+ + 2-O-(3'-hydroxy)geranyl-3-O-geranyl-sn-glycerol <=> PPi + CDP-2-O-(3'-hydroxy)geranyl-3-O-geranyl-sn-glycerol (rxn10457; gapfilling)
NADPH + NH3 + 2 H+ + tetrahydrodipicolinate <=> NADP + meso-2,6-Diaminopimelate (rxn10484; gapfilling)
Geranylgeranyl diphosphate + (S)-3-O-geranylgeranylglyceryl phosphate <=> PPi + digeranylgeranylglyceryl phosphate (rxn10485; gapfilling)
2-Amino-4-hydroxy-6-hydroxymethyl-7-8-dihydropteridinediphosphate + 4-(B-D-ribofuranosyl)aminobenzene 5'-phosphate <=> PPi + 7,8-dihydropterin-6-ylmethyl-4-(B-D-ribofuranosyl) aminobenzene 5'-phosphate (rxn10491; gapfilling)
Isopentenyldiphosphate + methyl-3-hydroxyl diphosphate <=> PPi + 3-hydroxy-geranyl diphsophate (rxn10498; gapfilling)
H2O + NAD + 3,7-dideoxy-D-threo-hepto-2-amino-6-ulosonate <=> NADH + NH3 + H+ + 3,7-dideoxy-D-threo-hepto-2,6-diulosonate (rxn10501; gapfilling)
NADH + 2 H+ + coenzyme F390 precursor 1 <=> NAD + coenzyme F430 precursor 2 (rxn10509; gapfilling)
ATP + 7,8-dihydropterin-6-ylmethyl-1-(4-aminophenyl)-1-deoxy-5-[1-A-D-ribofuranosyl 5'-phosphate]-D-ribitol <=> ADP + 7,8-dihydropterin-6-ylmethyl-1-(4-aminophenyl)-1-deoxy-5-[1-A-D-ribofuranosyl 5'-diphosphate]-D-ribitol (rxn10547; gapfilling)
S-Adenosyl-L-methionine + didemethylated 7,8-dihydromethanopterin <=> S-Adenosyl-homocysteine + H+ + monomethylated 7,8-dihydromethanoterin (rxn10550; gapfilling)
7 NADPH + 7 H+ + 2-O-(3'hydroxy)geranyl-3-O-geranyl-sn-glycero-1-phospho-myo-inositol <=> 7 NADP + 2-O-(3'-hydroxyl)phytanyl-3-O-phytanyl-sn-glycero-1-phospho-myo-inositol (rxn10555; gapfilling)
7 NADPH + 7 H+ + 2-O-(3'-hydroxy)geranyl-3-O-geranyl-sn-glyceroserine <=> 7 NADP + 2-O-(3'-hydroxy)phytanyl-3-O-phytanyl-sn-glycero-l-phosphoserine (rxn10556; gapfilling)
H2O + L-Carnosine <=> beta-Alanine + L-Histidine (rxn10579; gapfilling)
H2O + L-sulfolactyl phosphate <=> Phosphate + L-sulfolactate (rxn10592; gapfilling)
H2O + N1-(5-Phospho-alpha-D-ribosyl)-5-hydroxybenzimidazole <=> Phosphate + N1-(alpha-D-ribosyl)-5-hydroxybenzimidazole (rxn10597; gapfilling)
Co2+ + Precorrin 2 <=> 5 H+ + Cobalt-precorrin 2 (rxn10600; gapfilling)
NAD + (-)threo-iso(homo)2citrate <=> NADH + CO2 + 2-oxoheptanedioic acid (rxn10610; gapfilling)
NAD + (-)threo-iso(homo)3citrate <=> NADH + CO2 + 2-oxooctanedioic acid (rxn10611; gapfilling)
NAD + Precorrin 2 <=> NADH + 2 H+ + sirohydrochlorin 2 (rxn10621; gapfilling)
UTP + Toxopyrimidine <=> UDP + H+ + 4-Amino-5-phosphomethyl-2-methylpyrimidine (rxn10622; gapfilling)
CTP + Toxopyrimidine <=> H+ + CDP + 4-Amino-5-phosphomethyl-2-methylpyrimidine (rxn10625; gapfilling)
S-Adenosyl-L-methionine + cyclopropanated alpha meroacid ACP (1 cyclopropane ring) <=> S-Adenosyl-homocysteine + H+ + cyclopropanated alpha meroacid ACP (2 cyclopropane rings) (rxn10641; gapfilling)
H2O + S-Adenosyl-L-methionine + methoxy meroacid ACP <=> S-Adenosyl-homocysteine + H+ + methyl hydroxy methoxy meroacid ACP (rxn10649; gapfilling)
S-Adenosyl-L-methionine + methyl hydroxy keto meroacid ACP (1 cyclopropane ring) <=> S-Adenosyl-homocysteine + H+ + cyclopropanated methyl hydroxy keto meroacid ACP (1 cyclopropane ring) (rxn10660; gapfilling)
S-Adenosyl-L-methionine + methoxy meroacid ACP <=> S-Adenosyl-homocysteine + H+ + cyclopropanated methoxy-meroacid ACP (1 cyclopropane ring) (rxn10662; gapfilling)
S-Adenosyl-L-methionine + cyclopropanated keto-meroacid ACP (1 cyclopropane ring) <=> S-Adenosyl-homocysteine + H+ + cyclopropanated keto-meroacid ACP (2 cyclopropane rings) (rxn10668; gapfilling)
5-phosphoarabinose pyrophosphate <=> 2 H+ + PRPP (rxn10693; gapfilling)
2 NADPH + 3 H+ + D-methylmalonyl-CoA + Arachidic acid <=> H2O + 2 NADP + CoA + CO2 + methyl behenic acid (rxn10705; gapfilling)
ATP + CoA + Arachidic acid <=> PPi + AMP + arachidyl coenzyme A (rxn10706; gapfilling)
Undecaprenyl diphospho N-acetyl-glucosamine + dTDP-rhamnose <=> H+ + dTDP + rhamanosyl-N-acetylglucosamyl-undecaprenyl diphosphate (rxn10707; gapfilling)
ATP + CoA + H+ + phenol palmitic acid <=> PPi + AMP + phenol palmitic coenzyme A (rxn10709; gapfilling)
2 NADPH + 3 H+ + D-methylmalonyl-CoA + methyl arachidic acid <=> H2O + 2 NADP + CoA + CO2 + di-methyl behenic acid (rxn10722; gapfilling)
10 NADPH + 14 H+ + 2 Malonyl-CoA + 2 D-methylmalonyl-CoA + eicosanoyl-ACP <=> 5 H2O + 10 NADP + 4 CoA + 2 CO2 + phthiocerol precursor bound ACP (rxn10723; gapfilling)
NADPH + O2 + H+ + UDP-MurNAc <=> H2O + NADP + UDP-N-glycolylmuramate (rxn10761; gapfilling)
ATP + CoA + Formate <=> PPi + AMP + Formyl-CoA (rxn10804; gapfilling)
NAD + mycothiol conjugated methanol <=> NADH + H+ + mycothiol conjugated aldehyde (rxn10805; gapfilling)
H2O + bimane conjugated mycothiol (mtb) <=> acetyl-cystine-bimane + 1D-myo-inositol 2-deoxy-D-glucopyranoside (rxn10809; gapfilling)
Maltoheptaose <=> maltooligosyltrehalose (rxn10815; gapfilling)
2 O2 + phthiocol (reduced) <=> 3 H+ + 2 O2- + phthiocol (oxidized) (rxn10843; gapfilling)
2 NADH + 3 H+ + 1-4-Dihydroxy-2-naphthoate <=> 2 H2O + 2 NAD + Menadione (rxn10844; gapfilling)
S-Adenosyl-L-methionine + 2-Demethylmenaquinone6 <=> S-Adenosyl-homocysteine + H+ + Menaquinone6 (rxn10845; gapfilling)
NAD + phthiocol (reduced) <=> NADH + 2 H+ + phthiocol (oxidized) (rxn10847; gapfilling)
2 NADPH + 3 H+ + 1-4-Dihydroxy-2-naphthoate <=> 2 H2O + 2 NADP + Menadione (rxn10848; gapfilling)
NADP + phthiocol (reduced) <=> NADPH + 2 H+ + phthiocol (oxidized) (rxn10850; gapfilling)
H2O + Lactose-6-phosphate <=> D-Glucose + 6-Phospho-D-galactose (rxn10852; gapfilling)
H2O + NADP + Octopine <=> NADPH + Pyruvate + L-Arginine + H+ (rxn10869; gapfilling)
ATP + H+ + Spectinomycin <=> PPi + 3''-Adenylylspectinomycin (rxn10886; gapfilling)
2 H2O + UDP-N-acetylglucosamine <=> Phosphate + 2 H+ + UMP + N-Acetyl-D-glucosamine (rxn10887; gapfilling)
UTP + H+ + D-Glucosamine1-phosphate <=> PPi + UDP-glucosamine (rxn10996; gapfilling)
H2O + Cystathionine <=> NH3 + 2-Oxobutyrate + Cysteine (rxn11079; gapfilling)
H+ + L-Malate <=> CO2 + L-Lactate (rxn11132; gapfilling)
H2O + Methacrylyl-CoA <=> 3-Hydroxyisobutyryl-CoA (rxn11152; gapfilling)
(nothing) <=> (nothing) (rxn11291; gapfilling)
H2O + Xylobiose <=> 2 Xylose (rxn11293; gapfilling)
H2O + M_Crotonyl_Coa <=> M_3_Hydroxybutyryl_CoA (rxn11380; gapfilling)
H2O + cDPG <=> 2 H+ + DPG (rxn11411; gapfilling)
S-Adenosyl-L-methionine + tRNA uridine <=> S-Adenosyl-homocysteine + tRNA containing thymine (rxn11547; gapfilling)
S-Adenosyl-L-methionine + tRNA guanine <=> S-Adenosyl-homocysteine + H+ + tRNA containing N1-methylguanine (rxn11548; conditional)
S-Adenosyl-L-methionine + tRNA guanine <=> S-Adenosyl-homocysteine + H+ + tRNA containing N2-methylguanine (rxn11549; conditional)
S-Adenosyl-L-methionine + tRNA guanine <=> S-Adenosyl-homocysteine + tRNA containing N7-methylguanine (rxn11550; conditional)
H2O + Dolichyl phosphate D-mannose <=> H+ + D-Mannose + Dolichyl phosphate (rxn11553; conditional)
S-Adenosyl-L-methionine + tRNA guanine <=> S-Adenosyl-homocysteine + H+ + tRNA containing 2'-O-methylguanosine (rxn11564; conditional)
NAD + D-Apiitol <=> NADH + H+ + D-Apiose (rxn11570; conditional)
  requires: apiose 1-reductase (EC 1.1.1.114)
UDP-glucose + Gibberellin 1 <=> UDP + 3 H+ + Gibberellin 2-O-beta-D-glucoside (rxn11572; gapfilling)
GDP-mannose + Glucomannan <=> GDP + H+ + Glucomannan longer by one mannose unit (rxn11575; conditional)
H2O + Aryl dialkyl phosphate <=> H+ + Phenol + Dialkyl phosphate (rxn11584; conditional)
Protein serine + Dolichyl phosphate D-mannose <=> H+ + Dolichyl phosphate + O-D-Mannosylprotein (rxn11590; conditional)
  requires: dolichyl-phosphate-mannose-protein mannosyltransferase (EC 2.4.1.109)
H+ + Benzylpenicilloic acid <=> H2O + Penicillin G (rxn11599; conditional)
  requires: beta-lactamase (EC 3.5.2.6)
NAD + Vomifoliol <=> NADH + H+ + Dehydrovomifoliol (rxn11605; conditional)
  requires: vomifoliol dehydrogenase (EC 1.1.1.221)
S-Adenosyl-L-methionine + N-Benzoyl-4-hydroxyanthranilate <=> S-Adenosyl-homocysteine + H+ + N-Benzoyl-4-methoxyanthranilate (rxn11606; gapfilling)
H2O2 + 1,2-Bis(3,4-dimethoxyphenyl)propane-1,3-diol <=> H2O + Veratraldehyde + 1-(3,4-Dimethoxyphenyl)ethane-1,2-diol (rxn11608; conditional)
  requires: lignin peroxidase (EC 1.11.1.14)
NADPH + O2 + H+ + 5-Cholestene <=> H2O + NADP + 5,6alpha-Epoxy-5alpha-cholestane (rxn11621; conditional)
Aquacobalamin + 2-Hydroxypropylphosphonate <=> H2O + Phosphonoacetaldehyde + Methylcobalamin (rxn11649; gapfilling)
NAD + 4-(Phosphonooxy)-threonine <=> NADH + CO2 + 3-Amino-2-oxopropyl phosphate (rxn11663; conditional)
  requires: 4-hydroxythreonine-4-phosphate dehydrogenase (EC 1.1.1.262)
NADPH + O2 + 2 H+ + N-Hydroxy-L-tyrosine <=> 2 H2O + NADP + CO2 + (Z)-4-Hydroxyphenylacetaldehyde-oxime (rxn11673; conditional)
3 O2 + 6-(2-Amino-2-carboxyethyl)-7,8-dioxo-1,2,3,4,7,8-hexahydroquinoline- 2,4-dicarboxylate <=> 2 H2O + 2 H2O2 + H+ + Pyrroloquinoline-quinone (rxn11680; conditional)
H2O + Terephthalate <=> Benzoate + H2CO3 (rxn11689; gapfilling)
NADP + 1,5-Anhydro-D-mannitol <=> NADPH + H+ + 1,5-Anhydro-D-fructose (rxn11728; conditional)
  requires: 1,5-anhydro-D-fructose reductase (1,5-anhydro-D-mannitol-forming) (EC 1.1.1.292)
D-Allothreonine <=> Glycine + Acetaldehyde (rxn11730; conditional)
NAD + 2-Hydroxyglutarate <=> NADH + 2-Oxoglutarate + H+ (rxn11732; conditional)
  requires: phosphoglycerate dehydrogenase (EC 1.1.1.95)
NADPH + O2 + H+ + Marmesin <=> 2 H2O + NADP + Acetone + Ficusin (rxn11741; conditional)
2 NADP + Tetrahydrobiopterin <=> 2 NADPH + 2 H+ + 6-Pyruvoyltetrahydropterin (rxn11742; conditional)
  requires: sepiapterin reductase (EC 1.1.1.153)
S-Adenosyl-L-methionine + Mercaptopurine <=> S-Adenosyl-homocysteine + H+ + 6-Methylmercaptopurine (rxn11764; gapfilling)
Ribose <=> beta-D-Ribofuranose (rxn11775; conditional)
UDP-glucose + N6-Alkylaminopurine <=> UDP + H+ + N6-Alkylaminopurine-9-beta-D-glucoside (rxn11880; conditional)
1-Hydroxyalkyl-sn-glycerol <=> Glycerol + RCHO (rxn11883; gapfilling)
2 (R)-3-Hydroxybutanoyl-CoA + ((R)-3-Hydroxybutanoyl)(n-2) <=> 2 CoA + Poly-beta-hydroxybutyrate (rxn11920; gapfilling)
S-Adenosyl-L-methionine + tRNA UpsiC <=> S-Adenosyl-homocysteine + H+ + tRNA TpsiC (rxn11951; conditional)
H2O + Glycerol 1,2-cyclic phosphate <=> H+ + DL-Glyceryl 1-phosphate (rxn11961; conditional)
O2 + 4-Coumarate <=> H2O + Caffeoquinone (rxn11971; conditional)
  requires: monophenol monooxygenase (EC 1.14.18.1)
UDP + H+ + beta-L-Arabinose 1-phosphate <=> Phosphate + UDP-L-arabinose (rxn11974; gapfilling)
H2O + Plasmenylcholine <=> Carboxylic acid + 1-Alkenylglycerophosphocholine (rxn11977; conditional)
NTP + beta-L-Aldose 1-phosphate <=> PPi + H+ + NDP-hexose (rxn11979; conditional)
H+ + 3-Carbamoyl-2-phenylpropionaldehyde <=> CO2 + NH3 + Atropaldehyde (rxn12036; gapfilling)
Geranyldiphosphate <=> PPi + Car-3-ene (rxn12057; gapfilling)
2 S-Adenosyl-L-methionine + XAN <=> 2 S-Adenosyl-homocysteine + 2 H+ + Theophylline (rxn12060; gapfilling)
S-Adenosyl-L-methionine + Anhalonidine <=> S-Adenosyl-homocysteine + H+ + Anhalonine (rxn12092; conditional)
NADPH + 2 H+ + gamma-Coniceine <=> NADP + Coniine (rxn12153; conditional)
O2 + Arachidonate <=> H2O + LTA4 (rxn12169; conditional)
  requires: arachidonate 5-lipoxygenase (EC 1.13.11.34)
H2O + (+)-Bornyl-diphosphate <=> PPi + d-Borneol (rxn12170; conditional)
UDP-glucose + Sinapate <=> UDP + H+ + 4-O-beta-D-Glucosyl-sinapate (rxn12174; conditional)
UDP-glucose + 4-Coumarate <=> UDP + p-Coumaroyl-D-glucose (rxn12175; conditional)
NAD + D-Gulitol <=> NADH + H+ + L-Fructose (rxn12177; conditional)
  requires: D-iditol 2-dehydrogenase (EC 1.1.1.15)
S-Adenosyl-L-methionine + N-Methylserotonin <=> S-Adenosyl-homocysteine + H+ + Bufotenin (rxn12178; conditional)
  requires: amine N-methyltransferase (EC 2.1.1.49)
S-Adenosyl-L-methionine + 5-Hydroxyxanthotoxin <=> S-Adenosyl-homocysteine + Isopimpinellin (rxn12179; conditional)
2-Isopropylmalate <=> 3-Isopropylmalate (rxn12193; gapfilling)
2 O2 + 2 H+ + CoproporphyrinogenIII <=> 2 CO2 + 2 H2O2 + ProtoporphyrinogenIX (rxn12220; gapfilling)
O2 + 2 2-Octaprenylphenol <=> 2 2-Octaprenyl-6-hydroxyphenol (rxn12225; gapfilling)
ATP + CoA + H+ + Dihydrocaffeic acid <=> PPi + AMP + 3,4-dihydroxyphenylpropionyl-coa (rxn12227; gapfilling)
H2O + propane nitrile <=> propane amide (rxn12231; gapfilling)
NADH + O2 + H+ + Octane <=> H2O + NAD + 1-Octanol (rxn12233; gapfilling)
H2O + 4-hydroxybenzylacetate <=> Acetate + H+ + 4-Hydroxy-benzylalcohol (rxn12238; gapfilling)
H2O + H+ + 4-Coumaroyl-CoA <=> 4-hydroxyphenyl-beta-hydroxypropionyl-coa (rxn12247; gapfilling)
ATP + CoA + Glutarate <=> PPi + AMP + Glutaryl-CoA (rxn12263; gapfilling)
NAD + 3-Hydroxystearoyl-CoA <=> NADH + H+ + 3-Oxostearoyl-CoA (rxn12277; gapfilling)
0.5 O2 + 2-Nitropropane <=> Nitrite + Acetone (rxn12295; gapfilling)
H2O + ethylsalicylate <=> H+ + Ethanol + SALC (rxn12297; gapfilling)
NAD + Saligenin <=> NADH + H+ + Salicylaldehyde (rxn12298; gapfilling)
H2O + ATP + CO2 + AIR <=> ADP + Phosphate + 3 H+ + 5-phosphoribosyl-5-carboxyaminoimidazole (rxn12362; gapfilling)
NAD + Coniferol <=> NADH + H+ + Ferulaldehyde (rxn12675; gapfilling)
H2O + 4-Coumaroyl-CoA <=> Acetyl-CoA + p-Hydroxybenzaldehyde (rxn12676; gapfilling)
H+ + cis,cis-Muconate <=> mucolactone (rxn12678; gapfilling)
2 GSH + S-sulfocysteine <=> Sulfite + L-Cysteine + Oxidized glutathione (rxn12682; gapfilling)
2 H2O + NAD + Piperideine <=> NADH + 2 H+ + 5-Aminopentanoate (rxn12742; gapfilling)
0.5 O2 + Niacin <=> 6-Hydroxynicotinate (rxn12747; gapfilling)
C10:0-Medium-chain length Polyhydroxyalkanoate. + C12:0-Medium-chain length Polyhydroxyalkanoate. + C6:0-Medium-chain length Polyhydroxyalkanoate + C8:0-Medium-chain length Polyhydroxyalkanoate. <=> Medium-chain length Polyhydroxyalkanoate (Total) (rxn12766; gapfilling)
PPi + AICAR <=> PRPP + C04051 (rxn12778; gapfilling)
3 H2O + 3 NADP + MTTL <=> 3 NADPH + 4 H+ + methanesulfonate (rxn12780; gapfilling)
H2O + NAD + m-Tolualdehyde <=> NADH + 2 H+ + m-toluate (rxn12781; gapfilling)
H2O + NAD + p-Tolualdehyde <=> NADH + 2 H+ + Toluate (rxn12782; gapfilling)
NADPH + O2 + H+ + Episterol <=> 2 H2O + NADP + 5,7,24(28)-Ergostatrienol (rxn12918; gapfilling)
H2O + 1-Phosphatidyl-1D-myo-inositol 3,5-bisphosphate <=> Phosphate + 1-Phosphatidyl-1D-myo-inositol 3-phosphate (rxn12947; gapfilling)
UDP-glucose + 1,3-beta-D-Glucan(n-1) <=> UDP + 1,3-beta-Glucan (rxn12948; gapfilling)
NAD + 2-Isopropylmalate <=> NADH + CO2 + 4MOP (rxn13022; gapfilling)
S-Adenosyl-L-methionine + Putrescine <=> CO2 + 5-Methylthioadenosine + Spermidine (rxn13085; gapfilling)
H2O + D-Glucosamine1-phosphate <=> NH3 + D-fructose-6-phosphate (rxn13141; gapfilling)
NADPH + O2 + H+ + L-Kynurenine <=> H2O + NADP + 3-Hydroxykynurenine (rxn13171; gapfilling)
0.5 O2 + 3-Hexaprenyl-4-hydroxybenzoate <=> 3-Hexaprenyl-4,5-dihydroxybenzoate (rxn13204; gapfilling)
S-Adenosyl-L-methionine + trans-Aconitate <=> S-Adenosyl-homocysteine + E-3-carboxyl-2-pentenedioate 5-methyl ester (rxn13218; gapfilling)
3 NADH + 3 O2 + 2 H+ + Lanosterol <=> 4 H2O + 3 NAD + Formate + 4,4-dimethylcholesta-8,14,24-trienol (rxn13341; gapfilling)
NADP + Precorrin 2 <=> NADPH + 2 H+ + Sirohydrochlorin (rxn13395; gapfilling)
2 H2O + UTP <=> 2 Phosphate + 2 H+ + UMP (rxn13414; gapfilling)
H2O + H+ + Tiglyl-CoA <=> 3-Hydroxy-2-methyl-butyryl-CoA (rxn13450; gapfilling)
H2O + 5'-Deoxyadenosine <=> Adenine + 5-Deoxy-D-ribose (rxn13649; gapfilling)
NAD + Isovaleryl-CoA <=> NADH + H+ + Dimethylacryloyl-CoA (rxn13659; gapfilling)
2 NADH + O2 + 2 H+ <=> 2 H2O + 2 NAD (rxn13771; gapfilling)
Isopentenyl phosphate <=> DMAP (rxn13773; gapfilling)
NADH + O2 + 2 H+ + phenazine-1-carboxylic acid <=> H2O + NAD + CO2 + 1-hydroxyphenazine (rxn13787; gapfilling)
H2O + 2-amino-2-deoxyisochorismic acid <=> Pyruvate + trans-2,3-dihydro-3-hydroxyanthranilic acid (rxn13823; gapfilling)
S-Adenosyl-L-methionine + 3-oxododecanoyl-acp <=> H+ + 5-Methylthioadenosine + ACP + N-(3-oxo-dodecanoyl)-L-homoserine lactone (rxn13855; gapfilling)
S-Adenosyl-L-methionine + Butyryl-ACP <=> H+ + 5-Methylthioadenosine + N-Butyryl-L-homoserine lactone + ACP (rxn13860; conditional)
CoA + (R)-3-Hydroxydecanoyl-[acyl-carrier protein] <=> (S)-Hydroxydecanoyl-CoA + ACP (rxn13902; gapfilling)
NADPH + H+ + trans,trans-2,3,4,5-tetradehydroacyl-CoA (C8) <=> NADP + Trans-2,3-didehydroacyl-CoA (C8) (rxn13909; gapfilling)
UDP-N-acetyl-D-mannosamine (2NAc3N) acid <=> UDP-N-acetyl-D-mannosamine (2NAc(CH3C=NH)) acid (rxn13926; gapfilling)
NAD + D-mannitol, 1-(dihydrogenphosphate) <=> NADH + H+ + D-fructose-6-phosphate (rxn13933; gapfilling)
Sedoheptulose7-phosphate <=> D-Glycero-D-manno-heptose7-phosphate (rxn13937; gapfilling)
NAD + D-mannitol, 1-(dihydrogenphosphate) <=> NADH + H+ + D-fructose-6-phosphate (rxn13943; gapfilling)
Sedoheptulose7-phosphate <=> D-Glycero-D-manno-heptose7-phosphate (rxn13947; gapfilling)
H2O + Protein-Nomega-(ADP-D-ribosyl)-L-arginine <=> ADPribose + L-Arginyl-protein (rxn13950; gapfilling)
2 Melitose <=> Sucrose + 3F-alpha-D-Galactosylraffinose (rxn13958; conditional)
H2O + S-Alkyl-thiohydroximate <=> NH3 + Pyruvate + Thiohydroximate (rxn13991; gapfilling)
(nothing) <=> (nothing) (rxn14003; conditional)
Isopentenyldiphosphate + Solanesyl diphosphate <=> PPi + all trans Decaprenyl diphosphate (rxn14012; conditional)
NADPH + O2 + H+ + 2 Flaviolin <=> 2 H2O + NADP + 3,3'-Biflaviolin (rxn14013; conditional)
  requires: biflaviolin synthase (EC 1.14.21.7)
(nothing) <=> (nothing) (rxn14046; gapfilling)
UDP-glucose + Sarsasapogenin <=> UDP + H+ + Asparagoside A (rxn14076; gapfilling)
NADPH + O2 + H+ + 2 Flaviolin <=> 2 H2O + NADP + 3,8'-Biflaviolin (rxn14083; conditional)
  requires: biflaviolin synthase (EC 1.14.21.7)
NADP + 7alpha,12alpha-Dihydroxy-5beta-cholestan-3-one <=> NADPH + H+ + 4-Cholesten-7alpha,12alpha-diol-3-one (rxn14092; gapfilling)
NADPH + H+ + Dihydrogeranylgeranyl diphosphate <=> NADP + Tetrahydrogeranylgeranyl diphosphate (rxn14094; conditional)
NAD + Aromatic primary alcohol <=> NADH + H+ + Aromatic aldehyde (rxn14095; gapfilling)
2 H2O + Geranylgeranyl diphosphate <=> PPi + Sclareol (rxn14096; conditional)
NADPH + 2 H+ + Cinchoninone <=> NADP + Cinchonine (rxn14101; gapfilling)
NH3 + beta-Alanine <=> 2 H2O + 3-Aminopropiononitrile (rxn14106; gapfilling)
NADPH + O2 + H+ + 3-Indoleacetaldoxime <=> H2O + NADP + IAOx N-oxide (rxn14107; gapfilling)
(nothing) <=> (nothing) (rxn14111; gapfilling)
2-Alkylmalic acid <=> 3-Alkylmalic acid (rxn14137; conditional)
O2 + 8'-apo-beta-Carotenol <=> 14'-apo-beta-Carotenal + 7-Hydroxy-6-methylhepta-3,5-dienal (rxn14139; conditional)
2 Melitose <=> Sucrose + Lychnose (rxn14145; gapfilling)
NADP + D-Threitol <=> NADPH + H+ + D-Erythrulose (rxn14150; conditional)
  requires: erythrulose reductase (EC 1.1.1.162)
(nothing) <=> (nothing) (rxn14154; gapfilling)
NADPH + 2 H+ + Quinidinone <=> NADP + Quinidine (rxn14213; gapfilling)
ATP + 2-Deoxy-D-ribosyl-base <=> ADP + H+ + Deoxynucleoside 5'-phosphate (rxn14218; gapfilling)
O2 + L-Dopa <=> 4,5-seco-Dopa (rxn14235; gapfilling)
H2O + beta-D-Mannoside <=> D-Mannose + ROH (rxn14256; conditional)
  requires: beta-mannosidase (EC 3.2.1.25)
(nothing) <=> (nothing) (rxn14266; gapfilling)
NAD + Menth-8-en-2-ol <=> NADH + H+ + Menth-8-en-2-one (rxn14267; conditional)
  requires: dihydrocarveol dehydrogenase (EC 1.1.1.296)
2 NADPH + O2 + 3 H+ + 2-Nitrophenol <=> H2O + 2 NADP + Nitrite + Catechol (rxn14269; conditional)
NADP + Aromatic primary alcohol <=> NADPH + H+ + Aromatic aldehyde (rxn14280; gapfilling)
O2 + 2 L-Dopa <=> 2 NH3 + 2 3-(3,4-Dihydroxyphenyl)pyruvate (rxn14282; conditional)
PPi + 2,4-Dioxotetrahydropyrimidine D-ribonucleotide <=> PRPP + Hydrouracil (rxn14288; gapfilling)
Pseudotropine + Acyl-CoA <=> CoA + O-Acylpseudotropine (rxn14300; conditional)
(nothing) <=> (nothing) (rxn14312; gapfilling)
(nothing) <=> (nothing) (rxn14325; gapfilling)
Isopentenyldiphosphate + ditrans,dicis-Pentaprenyl diphosphate <=> PPi + ditrans,tricis-Hexaprenyl diphosphate (rxn14333; conditional)
NADPH + 2 H+ + Quinidinone <=> NADP + Quinine (rxn14336; gapfilling)
H2O + N-Acetylmuramoyl-Ala <=> L-Alanine + N-Acetylmuramate (rxn14346; gapfilling)
NAD + Menth-8-ene-1,2-diol <=> NADH + H+ + 1-Hydroxymenth-8-en-2-one (rxn14363; conditional)
  requires: limonene-1,2-diol dehydrogenase (EC 1.1.1.297)
O2 + R-CHOH-R' <=> H2O2 + R-CO-R' (rxn14369; gapfilling)
NADP + 5beta-Pregnane-11beta,21-diol-3,20-dione <=> NADPH + H+ + Corticosterone (rxn14379; conditional)
UDP-N-acetylglucosamine + Protein asparagine <=> UDP + H+ + 4-N-(N-Acetyl-D-glucosaminyl)-protein (rxn14380; conditional)
  requires: protein N-acetylglucosaminyltransferase (EC 2.4.1.94)
NAD + Melilotate <=> NADH + H+ + 2-Coumarate (rxn14383; gapfilling)
NAD + R-CHOH-R' <=> NADH + H+ + R-CO-R' (rxn14386; gapfilling)
ATP + H+ + NMP <=> ADP + NDP (rxn14391; gapfilling)
(nothing) <=> (nothing) (rxn14393; gapfilling)
H2O + 7-Isopropyl-4-methyloxepan-2-one <=> H+ + 6-Hydroxy-3,7-dimethyloctanoate (rxn14397; conditional)
NADPH + 2 H+ + Cinchoninone <=> NADP + Cinchonidine (rxn14398; gapfilling)
H2O + N-Acyl-L-homoserine lactone <=> H+ + N-Acyl-L-homoserine (rxn14399; conditional)
2 GTP + H+ <=> PPi + GppppG (rxn00009; conditional)
2 Sucrose <=> D-Glucose + 1F-beta-D-Fructosylsucrose (rxn00012; conditional)
2 Glucose-1-phosphate <=> D-Glucose + D-glucose-1,6-biphosphate (rxn00013; conditional)
H2O2 + 2 Cytochrome c2+ <=> 2 H2O + 2 Cytochrome c3+ (rxn00014; conditional)
  requires: cytochrome-c peroxidase (EC 1.11.1.5)
2 NAD + 2 Hydroxylamine <=> 2 NADH + 2 H+ + Hyponitrite (rxn00017; conditional)
2 Cytochrome c3+ + 2 H2S2O3 <=> 2 Cytochrome c2+ + Tetrathionate (rxn00023; conditional)
O2 + 2 Choline <=> 2 H2O + 2 Betaine aldehyde (rxn00032; gapfilling)
O2 + 2 H+ + 2 6-Hydroxynicotinate <=> 2 CO2 + 2 2,5-Dihydroxypyridine (rxn00037; gapfilling)
2 beta-Glucogallin <=> D-Glucose + 1-O,6-O-Digalloyl-beta-D-glucose (rxn00039; conditional)
O2 + 2 Catechol <=> 2 H2O + 2 1,2-Benzoquinone (rxn00043; conditional)
  requires: catechol oxidase (EC 1.10.3.1) OR monophenol monooxygenase (EC 1.14.18.1)
H2O + N-(6-Aminohexanoyl)-6-aminohexanoate <=> 2 Epsilcapramine (rxn00044; conditional)
3 O2 + 4 Catechol <=> 6 H2O + 2 Dibenzo[1,4]dioxin-2,3-dione (rxn00057; conditional)
  requires: catechol oxidase (dimerizing) (EC 1.1.3.14) OR catechol oxidase (EC 1.10.3.1)
NAD + H+ + 2 Fe+2 <=> NADH + 2 Fe+3 (rxn00068; conditional)
H2O + Triphosphate <=> Phosphate + PPi + H+ (rxn00106; conditional)
H2O + Phosphoenolpyruvate <=> Phosphate + Pyruvate (rxn00153; conditional)
NADP + CoA + Pyruvate <=> NADPH + CO2 + Acetyl-CoA (rxn00155; conditional)
ATP + L-Glutamate <=> ADP + alpha-D-Glutamyl phosphate (rxn00180; gapfilling)
ATP + L-Glutamate <=> ADP + L-Glutamyl 1-phosphate (rxn00181; conditional)
H2O + O2 + L-Glutamate <=> NH3 + 2-Oxoglutarate + H2O2 (rxn00185; conditional)
NADP + CoA + 2-Oxoglutarate <=> NADPH + CO2 + Succinyl-CoA (rxn00197; conditional)
  requires: oxoglutarate dehydrogenase (NADP+) (EC 1.2.1.52)
2-Oxoglutarate + H+ => CO2 + 4-Oxobutanoate (rxn00203; conditional)
CO2 + H2O2 + H+ <=> H2O + O2 + CO (rxn00207; conditional)
  requires: carbon-monoxide dehydrogenase (cytochrome b-561) (EC 1.2.2.4)
NAD + D-Glucose <=> NADH + H+ + Gluconolactone (rxn00217; conditional)
  requires: glucose 1-dehydrogenase (NAD+) (EC 1.1.1.118) OR aldose 1-dehydrogenase (EC 1.1.1.121)
NADP + D-Glucose <=> NADPH + H+ + D-Glucono-1,4-lactone (rxn00218; conditional)
  requires: glucose 1-dehydrogenase (NADP+) (EC 1.1.1.119)
O2 + D-Glucose <=> H2O2 + 2-Dehydro-D-glucose (rxn00219; conditional)
  requires: pyranose oxidase (EC 1.1.3.10)
H2O + D-glucose-6-phosphate <=> Phosphate + D-Glucose (rxn00220; conditional)
  requires: sugar-terminal-phosphatase (EC 3.1.3.58) OR glucose-6-phosphatase (EC 3.1.3.9)
H2O + 6-Acetyl-D-glucose <=> D-Glucose + Acetate + H+ (rxn00235; conditional)
H2O + Oxaloacetate <=> Acetate + H+ + Oxalate (rxn00244; conditional)
Oxaloacetate <=> enol-Oxaloacetate (rxn00266; conditional)
Acetyl-CoA + Glycine <=> CoA + 2-Amino-acetoacetate (rxn00273; gapfilling)
Oxaloacetate + Glycine <=> Glyoxalate + L-Aspartate (rxn00276; conditional)

These steps belong to the pathway Other reactions. (part 4 of 10)